Caption: Proposed pathway for epoxy-janthitrem I–IV biosynthesis. The suggested scheme follows the KEGG indole diterpene biosynthetic pathway, illustrating a parsimonious route to epoxy-janthitrem I (11, 12-epoxy-janthitrem G) and its variants (epoxy-janthitrems II–IV). All epoxy-janthitrems were tentatively identified by LCMS/MS and fragment ions were matched [,].
Paper: Analysis of the Indole Diterpene Gene Cluster for Biosynthesis of the Epoxy-Janthitrems in Epichloë Endophytes. Emma J. Ludlow, et al. Microorganisms. 2019 Nov;7(11):560. PMC6921081, F5
Pathway figure: Proposed pathway for epoxy-janthitrem I–IV biosynthesis
